Activation of Focal Adhesion Kinase by Salmonella Suppresses Autophagy via an Akt/mTOR Signaling Pathway and Promotes Bacterial Survival in Macrophages
Activation of Focal Adhesion Kinase by Salmonella Suppresses Autophagy via an Akt/mTOR Signaling Pathway and Promotes Bacterial Survival in Macrophages. Katherine A. Owen, et al. PLoS Pathog. 2014 Jun;10(6):e1004159. PMC4047085, Figure 7

(A) In WT PEMs, SPI-2-compentent Salmonella target FAK-Akt signaling for activation and recruitment to the SCV membrane. The increase in FAK and Akt activity is paralleled by a robust increase in the activation of mTORC1, which suppresses the autophagic response and promotes bacterial survival. Phamacological inhibition of FAK (PF-228) or Akt (AKTV/triciribine) inhibited LC3 recruitment to ΔinvG SCVs, whereas inhibition of mTORC1 (rapamycin) enhanced LC3 colocalization with bacteria, phenocopying conditions observed in FAK-deficient macrophages. (B) In the absence of FAK, Akt remains inactive and is unable to activate mTORC1. LC3 is more efficiently recruited to SCVs resulting in autophagosome formation and the enhanced elimination of intracellular bacteria. Ly, lysosome.

Possible Homo sapiens genes, matched automatically to the figure's text: MTOR, ATG5, MAP1LC3A, PIK3CG, RPTOR, AKT1, ULK1, PIK3CD, PIK3CA, AKT2, PTK2, PIK3R6, PIK3R4, PIK3R3, AKT3, PIK3R5, MUC1, PIK3CB
